APLF: pathway-derived functional interactions
Reactome functional interaction network. Organism: Homo sapiens.

APLF is functionally linked, without direction, to [same complex, shared input] DCLRE1C, LIG4, POLM, PRKDC, XRCC4, XRCC5, XRCC6.